Left side:
- long chain 1,2-diacyl-3-O-[alpha-D-galactosyl-(1->6)-beta-D-galactosyl]-sn-glycerol [3-[α-D-galactosyl-(1→6)-β-D-galactosyl]-1,2-bis(long-chain acyl)-sn-glycerol]: CHEBI:90463; formula C17H26O15R2, charge 0; SMILES [1*]C(=O)OC[C@H](CO[C@@H]1O[C@H](CO[C@H]2O[C@H](CO)[C@H](O)[C@H](O)[C@H]2O)[C@H](O)[C@H](O)[C@H]1O)OC([2*])=O
- H2O [water]: CHEBI:15377; formula H2O, charge 0; SMILES O
Right side:
- long chain 2-acyl-3-O-[alpha-D-galactosyl-(1->6)-beta-D-galactosyl]-sn-glycerol [3-[α-D-galactosyl-(1→6)-β-D-galactosyl]-2-mono(long-chain acyl)-sn-glycerol]: CHEBI:90469; formula C16H27O14R, charge 0; SMILES [2*]C(=O)O[C@H](CO)CO[C@@H]1O[C@H](CO[C@H]2O[C@H](CO)[C@H](O)[C@H](O)[C@H]2O)[C@H](O)[C@H](O)[C@H]1O
- a fatty acid [fatty acid anion]: CHEBI:28868; formula CO2R, charge -1; SMILES *C(=O)[O-]
- H(+) [hydron]: CHEBI:15378; formula H, charge 1; SMILES [H+]
Reaction SMILES (left to right): [1*]C(=O)OC[C@H](CO[C@@H]1O[C@H](CO[C@H]2O[C@H](CO)[C@H](O)[C@H](O)[C@H]2O)[C@H](O)[C@H](O)[C@H]1O)OC([2*])=O.[H]O[H]>>[2*]C(=O)O[C@H](CO)CO[C@@H]1O[C@H](CO[C@H]2O[C@H](CO)[C@H](O)[C@H](O)[C@H]2O)[C@H](O)[C@H](O)[C@H]1O.*C(=O)[O-].[H+]
Status: approved, chemically balanced.

Literature: PMID:20083229

These participants make up RHEA:48440: long chain 1,2-diacyl-3-O-[alpha-D-galactosyl-(1->6)-beta-D-galactosyl]-sn-glycerol + H2O = long chain 2-acyl-3-O-[alpha-D-galactosyl-(1->6)-beta-D-galactosyl]-sn-glycerol + a fatty acid + H(+)
